Organism: Mus musculus
Source: CORUM
Cell line: liver
Purification: coimmunoprecipitation
Reference: PMID 15716955

Subunits (2):
- Cebpa (CCAAT/enhancer binding protein alpha): CCAAT/enhancer-binding protein alpha
- Smarca2 (SWI/SNF related BAF chromatin remodeling complex subunit ATPase 2): Brm protein

Complex: Cebpa-Smarca2 complex
The cEBP-alpha-Brm protein complex was detected in liver extracts from old isochronic parabionts but not from young isochronic parabionts.
Functions: mitotic cell cycle; regulation of cell cycle
